(3-Phenoxyphenyl)methanol
KEGG compound C19800
Also called: 3-Phenoxybenzenemethanol

## Properties
* Formula: C13H12O2
* Exact mass: 200.0837
* Mol weight: 200.23

## Reactions
* trans-Permethrin + H2O <=> (3-Phenoxyphenyl)methanol + (1S,3R)-3-(2,2-Dichloroethenyl)-2,2-dimethylcyclopropanecarboxylate (R09724, EC 3.1.1.88)

## Cross-references
* CAS: 13826-35-2
* PubChem: 135626267
* PDB-CCD: 0OO[PDBj]
